capsaicin biosynthesis

Source: MetaCyc pathway diagram

Identifier: PWY-5710

Processes:
1. trans-caffeoyl-CoA + SAM => feruloyl-CoA + SAH + H+
   catalysed by: AT4G26220; caffeoyl-CoA O-methyltransferase; caffeoyl-CoA O-methyltransferase [multifunctional]; caffeoyl-CoA 3-O methyltransferase; phenylpropanoid/flavonoid O-methyltransferase (needs or is activated by Mg2+, Ca2+, Co2+, Zn2+) (inhibited by Cu2+); COMT
2. feruloyl-CoA + H2O => 4-hydroxy-3-methoxyphenyl-β-hydroxypropanoyl-CoA
   catalysed by: feruloyl-CoA hydratase/lyase; FerB; hydroxycinnamoyl-CoA hydratase lyase
3. 4-hydroxy-3-methoxyphenyl-β-hydroxypropanoyl-CoA => acetyl-CoA + vanillin
   catalysed by: feruloyl-CoA hydratase/lyase; hydroxycinnamoyl-CoA hydratase lyase; FerB
4. vanillin + an aminated amino group donor => vanillylamine + a deaminated amino group donor
   catalysed by: vanillin aminotransferase
5. isobutanoyl-CoA + 2 a malonyl-[acp] + H+ + 9 NADPH => coenzyme A + 9 NADP+ + 5 H2O + 2 acyl-carrier protein + 8-methyl-6-nonenoate
   catalysed by: fatty acid synthase (Fat, Acl1, Kas)
6. vanillylamine + 8-methyl-6-nonenoate => capsaicin + H2O
